Phytanoyl-CoA (cpd01402) in ModelSEED biochemistry

formula C41H70N7O17P3S, charge -4, mass 1058.0; SMILES CC(C)CCC[C@@H](C)CCC[C@@H](C)CCCC(C)CC(=O)SCCNC(=O)CCNC(=O)[C@H](O)C(C)(C)COP(=O)([O-])OP(=O)([O-])OC[C@H]1O[C@@H](n2cnc3c(N)ncnc32)[C@H](O)[C@@H]1OP(=O)([O-])[O-]; InChIKey NRJQGHHZMSOUEN-HHVNVSIESA-J

KEGG C02060; MetaCyc CPD-206; BiGG phytcoa

Formed in:
- ATP + CoA + Phytanate <=> PPi + AMP + Phytanoyl-CoA (rxn02594, EC 6.2.1.24)
- NADPH + H+ + E-phytenoyl-CoA => NADP + Phytanoyl-CoA (rxn43077, EC 1.3.1.38)
Consumed in:
- O2 + 2-Oxoglutarate + Phytanoyl-CoA => CO2 + Succinate + 2-Hydroxyphytanoyl-CoA (rxn03988, EC 1.14.11.18)